Possible Mus musculus genes, matched automatically to the figure's text: mt-Co2, Ifna, Ido1

Caption: Colours indicate a normal metabolic pathway (yellow), glucocorticoids and NSAID (blue) and agents causing harm (red).
Paper: Immunotherapy of COVID-19 with poly (ADP-ribose) polymerase inhibitors: starting with nicotinamide. Abdulla A.-B. Badawy. Biosci Rep. 2020 Oct 30;40(10):BSR20202856. PMC7601349, F4
Pathway figure: Immunotherapy of COVID-19 with poly (ADP-ribose) polymerase inhibitors: starting with nicotinamide
